Organism: Homo sapiens
Source: PhosphoSitePlus regulatory sites

Modified sites with a known effect (2):
- S12 phosphorylation: RLGKRVLsKLQSPSR | domain PP1_inhibitor | function: intracellular localization | PMID 23541585
- T38 phosphorylation: QKRHARVtVKYDRRE | domain PP1_inhibitor | function: receptor desensitization, altered; activity, inhibited | process: cell motility, altered | note: inhibition of MLCP activity, activates contractile response in arterial smooth muscle; Phosphorylation at T38-CPI-17 was required for induction of cerebellar long-term synaptic depression | PMID 12144526; 12495628

Protein: PPP1R14A (protein phosphatase 1 regulatory inhibitor subunit 14A)
Protein type: Inhibitor; Protein phosphatase, regulatory subunit
UniProt: Q96A00
